Organism: Burkholderia ambifaria (strain MC40-6)

Member: L-rhamnose mutarotase, gene rhaM (BamMC406_1210), UniProt B1YMY7, EC 5.1.3.32
  alpha-L-rhamnose = beta-L-rhamnose [RHEA:25584]
  Location: Cytoplasm
  Function: Involved in the anomeric conversion of L-rhamnose.
  Evidence for the pathway: by sequence model

Pathway: L-rhamnose metabolism (carbohydrate metabolism) in Burkholderia ambifaria (strain MC40-6).
